# LPGAT1 (Acyl-CoA:lysophosphatidylglycerol acyltransferase 1, Q92604), Homo sapiens

Lipid metabolism enzyme curated in SwissLipids (SLP:000000128). Curated reactions: 9.

- hexadecanoyl-CoA + 1-hexadecanoyl-sn-glycero-3-phospho-(1'-sn-glycerol) => CoA + 1,2-dihexadecanoyl-sn-glycero-3-phospho-(1'-sn-glycerol) [RHEA:35852]
- octadecanoyl-CoA + 1-hexadecanoyl-sn-glycero-3-phospho-(1'-sn-glycerol) => 1-hexadecanoyl-2-octadecanoyl-sn-glycero-3-phospho-(1'-sn-glycerol) + CoA [RHEA:35888]
- (9Z)-octadecenoyl-CoA + 1-hexadecanoyl-sn-glycero-3-phospho-(1'-sn-glycerol) => 1-hexadecanoyl-2-(9Z-octadecenoyl)-sn-glycero-3-phospho-(1'-sn-glycerol) + CoA [RHEA:35892]
- 1-tetradecanoyl-sn-glycero-3-phospho-(1'-sn-glycerol) + hexadecanoyl-CoA => CoA + 1-tetradecanoyl-2-hexadecanoyl-sn-glycero-3-phospho-(1'-sn-glycerol) [RHEA:35856]
- 1-octadecanoyl-sn-glycero-3-phospho-(1'-sn-glycerol) + hexadecanoyl-CoA => CoA + 1-octadecanoyl-2-hexadecanoyl-sn-glycero-3-phospho-(1'-sn-glycerol) [RHEA:35860]
- hexadecanoyl-CoA + 1-(9Z-octadecenoyl)-sn-glycero-3-phospho-(1'-sn-glycerol) => CoA + 1-(9Z-octadecenoyl)-2-hexadecanoyl-sn-glycero-3-phospho-(1'-sn-glycerol) [RHEA:35864]
- (9Z)-octadecenoyl-CoA + 1-(9Z-octadecenoyl)-sn-glycero-3-phospho-(1'-sn-glycerol) => 1,2-di-(9Z-octadecenoyl)-sn-glycero-3-phospho-(1'-sn-glycerol) + CoA [RHEA:37652]
- 1-(9Z-octadecenoyl)-sn-glycero-3-phospho-(1'-sn-glycerol) + dodecanoyl-CoA => 1-(9Z-octadecenoyl)-2-dodecanoyl-sn-glycero-3-phospho-(1'-sn-glycerol) + CoA [RHEA:40100]
- dodecanoyl-CoA + 1-hexadecanoyl-sn-glycero-3-phospho-(1'-sn-glycerol) => 1-hexadecanoyl-2-dodecanoyl-sn-glycero-3-phospho-(1'-sn-glycerol) + CoA [RHEA:40108]